Regulated entity: LONRF3
Type: protein
Organism: Homo sapiens
Identifier: Q496Y0
Protein name: LON peptidase N-terminal domain and RING finger protein 3

Curated causal relations that act on it:
1. Ub:E2 (complex: E2 conjugating enzyme, Ubiquitin) up-regulates the activity of LONRF3 by ubiquitination.
  Evidence (PMID 34199813; Homo sapiens): The ubiquitination process is mediated sequentially by three classes of enzymes consisting of a Ub-activating enzyme E1, a Ub-conjugating enzyme E2, and a Ub ligase E3. Ub is first activated by E1 in an adenosine 5′-triphosphate (ATP)-dependent manner t